Regulon: FadR regulon
Species: Alteromonadales bacterium TW-7
Database: RegPrecise 3
Biological process: Fatty acid degradation
Effector: Palmitoyl-CoA; Oleoyl-CoA
Regulator family: GntR/Others
Regulator locus tag: ATW7_09751
Regulog: FadR - Alteromonadales
Regulator type: Transcription factor
Regulation mode: repressor (activator)
Size: 8 genes in 6 operons
Method: comparative genomics reconstruction; positions are relative to the first gene's start codon

Regulated operons:
Operon fadI-fadJ
  Site: AACAGGTCAGACCTGTC at -32 (score 5.5)
  fadI (ATW7_05611): FadI component of anaerobic fatty acid oxidation complex
  fadJ (ATW7_05616): FadJ component of anaerobic fatty acid oxidation complex
Operon COG0596-fadD
  Site: TAGTGGTCTGACAACTT at -54 (score 4.7)
  COG0596 (ATW7_00335): Predicted hydrolase/acyltransferase
  fadD (ATW7_00340): Long-chain-fatty-acid--CoA ligase (EC 6.2.1.3)
Operon fadE
  Site: AGGTGGTCTGACCTCTA at -30 (score 5.1)
  fadE (ATW7_08866): Acyl-CoA dehydrogenase, short-chain specific (EC 1.3.99.2)
Operon fadH
  Site: CACAGGTTAGACCAGTT at -30 (score 4.8)
  fadH (ATW7_07132): 2,4-dienoyl-CoA reductase [NADPH] (EC 1.3.1.34)
Operon tesB
  Site: TACTGGCCTGACCAGTT at -65 (score 4.6)
  tesB (ATW7_02822): Acyl-CoA thioesterase
Operon fadE2
  Site: ATCTGGTCGGATGAGTT at -22 (score 4.3)
  fadE2 (ATW7_02937): Acyl-CoA dehydrogenase, short-chain specific (EC 1.3.99.2)
